Pathway figure: Vascular and Metabolic Actions of the Green Tea Polyphenol Epigallocatechin Gallate
Paper: Vascular and Metabolic Actions of the Green Tea Polyphenol Epigallocatechin Gallate. Michelle A. Keske, et al. Curr Med Chem. 2015;22(1):59-69. PMC4909506, F1
Text mining of the figure suggests these Homo sapiens genes: IRS1, PRKAA1, PRKAA2, PRKAB1, PRKAB2, PRKAG1, PRKAG2, PRKAG3, PIK3CA, PIK3CB, PIK3CD, PIK3CG, PIK3R3, PIK3R4, PIK3R5, PIK3R6, PIK3R1, PIK3R2, CAMKK2, AKT1, AKT2, AKT3, PCK2, G6PC1, G6PC2, G6PC3

Caption: Arrows indicate activation ⊥ while indicate inhibition. Dotted line represents an unknown pathway.
